# 17beta-Hydroxy-5alpha-androst-2-ene-2-carboxaldehyde
KEGG compound C15017

## Properties
Formula: C20H30O2
Exact mass: 302.2246
Mol weight: 302.451

## Cross-references
CAS: 601-16-1
PubChem: 17396014
ChEBI: 79540
NIKKAJI: J2.791.547G
